EC 1.5.99.12: cytokinin dehydrogenase (BRENDA) (part 1 of 4)
Synonyms: AtCKX2, AtCKX3, AtCKX6, AtCKX7, CKO, CKO1, CKX, CKX1, CKX3, cytokinin dehydrogenase, cytokinin dehydrogenase CKX1, cytokinin dehydrogenase CKX10, cytokinin oxidase, cytokinin oxidase/dehydrogenase, DhCKX, HvCKX1, isopentenyladenosine oxidase, More, N6-(D2-isopentenyl)adenosine oxidase, N6-isopentenylaldenine oxidase, OsCKX2, PsCKX1, PsCKX2, zeatin oxidase, ZmCKO1, ZmCKX1
KEGG pathways: Biosynthesis of secondary metabolites; Zeatin biosynthesis
MetaCyc pathways: cytokinins degradation

Galuszka, P.; Frebort, I.; Sebela, M.; Sauer, P.; Jacobsen, S.; Pec, P. Cytokinin oxidase or dehydrogenase? Mechanism of cytokinin degradation in cereals (2001), Eur. J. Biochem., 268, 450-461.
Organisms: Hordeum vulgare, Triticum aestivum
Protein: cv Amulet [Hordeum vulgare]; cv Samantha [Triticum aestivum]
Substrates and products: cis-zeatin + electron acceptor -> (2Z)-4-hydroxy-3-methylbut-2-enal + adenine + reduced electron acceptor [Triticum aestivum]; N6-isopentenyl-2-(2-hydroxyethylamino)-9-methyladenine + electron acceptor -> 3-methyl-2-butenal + 2-hydroxyethylamino-9-methyladenine + reduced electron acceptor [Triticum aestivum]; N6-isopentenyl-2-methylthioadenine + electron acceptor -> 3-methyl-2-butenal + 2-methylthioadenine + reduced electron acceptor [Triticum aestivum]; N6-isopentenyladenine + electron acceptor => adenine + 3-methyl-2-butenal + reduced electron acceptor (FAD is cofactor) [Triticum aestivum, Hordeum vulgare]; N6-isopentenyladenosine + electron acceptor -> 3-methylbut-2-enal + adenosine + reduced electron acceptor [Triticum aestivum]; zeatin + electron acceptor -> 4-hydroxy-3-methylbut-2-enal + adenine + reduced electron acceptor [Triticum aestivum]
Metals and ions: Cu2+ (dependent) [Triticum aestivum, Hordeum vulgare]
Inhibitors (-): Acriflavine [Triticum aestivum]; diphenylene iodonium [Triticum aestivum]; N6-(3-hydroxy-2-phenylethyl)-2-(3-hydroxypropylamino)-9-isopentenyladenine [Triticum aestivum]; N6-benzyl-2-(2-hydroxyethylamino)-9-mehtyladenine [Triticum aestivum]; N6-benzyl-2-amino-9-isoproyladenine [Triticum aestivum]; phenylhydrazine [Triticum aestivum]; Quinacrine [Triticum aestivum]
Source tissue: caryopsis [Triticum aestivum, Hordeum vulgare]
Subunits: monomer (1 * 60000, SDS-PAGE) [Triticum aestivum]
Molecular weight: 60000 Da (non denaturing PAGE) [Triticum aestivum]

Burch, L.R.; Horgan, R. The purification of cytokinin oxidase from Zea mays kernels (1989), Phytochemistry, 28, 1313-1319.
Organisms: Triticum aestivum, Zea mays
Substrates and products: N6-isopentenyladenine + electron acceptor => adenine + 3-methyl-2-butenal + reduced electron acceptor [Triticum aestivum, Zea mays]
Metals and ions: Cu2+ (dependent) [Triticum aestivum, Zea mays]
Source tissue: kernel [Zea mays]

McGaw, B.A.; Horgan, R. Cytokinin catabolism and cytokinin oxidase (1983), Phytochemistry, 22, 1103-1105.
Organisms: Zea mays
Substrates and products: N6-isopentenyladenine + electron acceptor => adenine + 3-methyl-2-butenal + reduced electron acceptor
Source tissue: kernel

Motyka, V.; Faiss, M.; Strnad, M.; Kaminek, M.; Schmuelling, T. Changes in cytokinin content and cytokinin oxidase activity in response to derepression of ipt gene transcription in transgenic tobacco calli and plants (1996), Plant Physiol., 112, 1035-1043.
Organisms: Nicotiana tabacum
Protein: cv Wisconsin 38
Substrates and products: N6-isopentenyladenine + electron acceptor -> adenine + 3-methyl-2-butenal + reduced electron acceptor
Source tissue: callus

Chatfield, J.M.; Armstrong, D.J. Cytokinin oxidase from Phaseolus vulgaris callus tissues. Enhanced in vitro activity of the enzyme in the presence of copper-imidazole complexes (1987), Plant Physiol., 84, 726-731.
Organisms: Phaseolus vulgaris
Protein: cv Great Northern
Substrates and products: cis-zeatin + electron acceptor -> (2Z)-4-hydroxy-3-methylbut-2-enal + adenine + reduced electron acceptor; N-benzyladenine + electron acceptor -> benzaldehyde + adenine + reduced electron acceptor; N6-isopentenyladenine + electron acceptor -> adenine + 3-methyl-2-butenal + reduced electron acceptor; thidiazuron + electron acceptor -> ?; zeatin + electron acceptor -> 4-hydroxy-3-methylbut-2-enal + adenine + reduced electron acceptor
Metals and ions: Cu2+ (dependent)
Activators (+): imidazole (in complex with Cu2+ enhances activity)
Source tissue: callus

Bilyeu, K.D.; Cole, J.L.; Laskey, J.G.; Riekhof, W.R.; Esparza, T.J.; Kramer, M.D.; Morris, R.O. Molecular and biochemical characterization of a cytokinin oxidase from maize (2001), Plant Physiol., 125, 378-386.
Organisms: Zea mays
Substrates and products: N6-isopentenyladenine + electron acceptor => adenine + 3-methyl-2-butenal + reduced electron acceptor (FAD is cofactor); N6-isopentenyladenosine + electron acceptor -> 3-methylbut-2-enal + adenosine + reduced electron acceptor; trans-zeatin + electron acceptor -> (2E)-4-hydroxy-3-methylbut-2-enal + adenine + reduced electron acceptor
Inhibitors (-): N-(2-chloro-4-pyridyl)-N'-phenylurea; N-(2-chloro-4-pyridyl-N'-5-fluoro-phenylurea); thidiazuron
KM: 0.003 mM for N6-isopentenyladenine; 0.01 mM for trans-zeatin; 0.015 mM for N6-isopentenyladenosine
Source tissue: kernel
Cloning: overexpression in Pichia pastoris
Purification: of recombinant protein

Chatfield, J.M.; Armstrong, D.J. Regulation of cytokinin oxidase activity in callus tissues of Phaseolus vulgaris L. cv Great Northern (1986), Plant Physiol., 80, 493-499.
Organisms: Phaseolus vulgaris
Protein: cv Great Northern
Substrates and products: kinetin + electron acceptor -> 2-furaldehyde + adenine + reduced electron acceptor; N-benzyladenine + electron acceptor -> benzaldehyde + adenine + reduced electron acceptor; N6-hexyladenine + electron acceptor -> hexanal + adenine + reduced electron acceptor; N6-isopentenyladenine + electron acceptor -> adenine + 3-methyl-2-butenal + reduced electron acceptor; N6-isopentenyladenosine + electron acceptor -> 3-methylbut-2-enal + adenosine + reduced electron acceptor; thidiazuron + electron acceptor -> ?
Inhibitors (-): cordycepin; rifampicin
Source tissue: callus

Galuszka, P.; Frebort, I.; Sebela, M.; Pec, P. Degradation of cytokinins by cytokinin oxidases in plants (2000), Plant Growth Regul., 32, 315-327.
Organisms: Catharanthus roseus, Nicotiana tabacum, Phaseolus lunatus, Populus x canadensis, Triticum aestivum, Zea mays
Substrates and products: N6-isopentenyladenine + electron acceptor => adenine + 3-methyl-2-butenal + reduced electron acceptor [Triticum aestivum, Zea mays, Nicotiana tabacum, Populus x canadensis, Catharanthus roseus, Phaseolus lunatus]
Source tissue: callus [Nicotiana tabacum, Populus x canadensis, Phaseolus lunatus]; crown gall [Catharanthus roseus]; germ [Triticum aestivum]; kernel [Zea mays]
Molecular weight: 25100 Da (gel filtration) [Catharanthus roseus]; 40000-60000 Da (gel filtration) [Triticum aestivum]; 55000-94400 Da (gel filtration) [Zea mays]
pH optimum: 5-7 [Zea mays]; 6 [Zea mays]; 6.5 [Triticum aestivum]; 6.8 [Zea mays]; 7 [Catharanthus roseus]; 7.5 [Triticum aestivum]; 8-9 [Populus x canadensis]; 8.4 [Phaseolus lunatus]; 8.5-9 [Nicotiana tabacum]

Hare, P.D.; van Staden, J. Cytokinin oxidase: biochemical features and physiological significance (1994), Physiol. Plant., 91, 128-136.
Organisms: Catharanthus roseus, Glycine max, Nicotiana tabacum, Phaseolus lunatus, Phaseolus vulgaris, Populus x canadensis, Triticum aestivum, Zea mays
Substrates and products: N6-isopentenyladenine + electron acceptor -> adenine + 3-methyl-2-butenal + reduced electron acceptor [Phaseolus vulgaris, Triticum aestivum, Zea mays, Nicotiana tabacum, Glycine max, Populus x canadensis, Catharanthus roseus, Phaseolus lunatus]
Metals and ions: Cu2+ [Nicotiana tabacum]; Cu2+ (dependent) [Phaseolus vulgaris, Triticum aestivum, Zea mays]
Inhibitors (-): N-(2-chloro-4-pyridyl)-N'-phenylurea [Zea mays]
Molecular weight: 25100 Da (gel filtration) [Catharanthus roseus]; 40000-60000 Da (gel filtration) [Triticum aestivum]; 55000-94400 Da (gel filtration) [Zea mays]
pH optimum: 5-7 [Zea mays]; 6 [Zea mays]; 6.5 [Phaseolus vulgaris, Triticum aestivum]; 6.8 [Catharanthus roseus]; 7-8 [Triticum aestivum]; 7.5 [Triticum aestivum, Glycine max]; 8.4 [Phaseolus lunatus]; 8.5 [Populus x canadensis]; 8.5-9 [Nicotiana tabacum]

Dietrich, J.T.; Kaminek, M.; Blevins, D.G.; Reinbott, T.M.; Morris, R.O. Changes in cytokinins and cytokinin oxidase activity in developing maize kernels and the effects of exogenous cytokinin on kernel development (1995), Plant Physiol. Biochem., 33, 327-336.
Organisms: Zea mays
Substrates and products: N6-isopentenyladenine + electron acceptor -> adenine + 3-methyl-2-butenal + reduced electron acceptor
Source tissue: kernel

Auer, C.A.; Motyka, V.; Brezinova, A.; Kaminek, M. Endogenous cytokinin accumulation and cytokinin oxidase activity during shoot organogenesis of Petunia hybrida (1999), Physiol. Plant., 105, 141-147.
Organisms: Petunia x hybrida
Substrates and products: N6-isopentenyladenine + electron acceptor -> adenine + 3-methyl-2-butenal + reduced electron acceptor
Source tissue: leaf

Wang, J.; Letham, D.S. Cytokinin oxidase - purification by affinity chromatography and activation by caffeic acid (1995), Plant Sci., 112, 161-166.
Organisms: Nicotiana tabacum
Substrates and products: N6-isopentenyladenine + electron acceptor -> adenine + 3-methyl-2-butenal + reduced electron acceptor

Kopecny, D.; Briozzo, P.; Joly, N.; Houba-Herin, N.; Madzak, C.; Pethe, C.; Laloue, M. Purification, crystallization and preliminary X-ray diffraction study of a recombinant cytokinin oxidase from Zea mays (2004), Acta Crystallogr. Sect. D, 60, 1500-1501.
Organisms: Zea mays
Protein: enzyme ZmCKO1
Natural substrates and products: N6-(DELTA2-isopentenyl)adenine + FAD + H2O => adenine + 3-methylbut-2-enal + FADH2 (oxidative degradation of cytokinins)
Substrates and products: N6-(DELTA2-isopentenyl)adenine + FAD + H2O => adenine + 3-methylbut-2-enal + FADH2
Cofactors: FAD (covalently bound)
Specific activity: 30.6 µmol/min/mg (purified recombinant enzyme)
Subunits: x * 69000, recombinant enzyme, SDS-PAGE, x * 63000, native enzyme, SDS-PAGE
Molecular weight: 63000 Da (x * 69000, recombinant enzyme, SDS-PAGE, x * 63000, native enzyme, SDS-PAGE); 69000 Da (x * 69000, recombinant enzyme, SDS-PAGE, x * 63000, native enzyme, SDS-PAGE)
Crystal structure: purified recombinant enzyme, 20 mg/ml protein with 0.5% w/v n-octyl-beta-D-glucopyranoside, hanging drop vapour diffusion method, 0.002 ml protein solution mixed with 0.002 ml reservoir solution containing 30% w/v PEG 1500, 0.1 M Tris-HCl, pH 7.0, 1 week, 20°C, X-ray diffraction structure determination and analysis at 1.95 A resolution
Cloning: overexpression in yeast Yarrowia lipolytica
Purification: recombinant from yeast Yarrowia lipolytica by ammonium sulfate fractionation, gel filtration, and ion exchange chromatography
Names used: CKO; cytokinin oxidase/dehydrogenase

Frebortova, J.; Fraaije, M.W.; Galuszka, P.; Sebela, M.; Pec, P.; Hrbac, J.; Novak, O.; Bilyeu, K.D.; English, J.T.; Frebort, I. Catalytic reaction of cytokinin dehydrogenase: preference for quinones as electron acceptors (2004), Biochem. J., 380, 121-130.
Organisms: Zea mays
Protein: CKX1 (Q9T0N8) (enzyme and gene ZmCKX1)
Reaction and mechanism: N6-prenyladenine + acceptor + H2O = adenine + 3-methylbut-2-enal + reduced acceptor (reaction scheme and mechanism, reduction of N6-(2-isopentenyl)adenine is rapidly performed, the reaction with O2 is slowly)
Natural substrates and products: N6-(2-isopentenyl)adenine + FAD -> adenine + 3-methylbut-2-enal + FADH2 (the natural terminal electron acceptor probably is a p-quinone or a similar compound, high substrate specificity for N6-(2-isopentenyl)adenine)
Substrates and products: substrate specificity with cytokinins, overiew; N6-(2-isopentenyl)adenine + 1,4-naphthoquinone -> adenine + 3-methylbut-2-enal + reduced 1,4-naphthoquinone; N6-(2-isopentenyl)adenine + 2,3-dimethoxy-5-methyl-1,4-benzoquinone -> adenine + 3-methylbut-2-enal + reduced 2,3-dimethoxy-5-methyl-1,4-benzoquinone (i.e. coenzyme Q0); N6-(2-isopentenyl)adenine + 2,6-dichlorophenolindophenol -> adenine + 3-methylbut-2-enal + reduced 2,6-dichlorophenolindophenol; N6-(2-isopentenyl)adenine + caffeic acid -> adenine + 3-methylbut-2-enal + ?; N6-(2-isopentenyl)adenine + coenzyme Q1 -> adenine + 3-methylbut-2-enal + reduced coenzyme Q1; N6-(2-isopentenyl)adenine + cytochrome c -> adenine + 3-methylbut-2-enal + reduced cytochrome c; N6-(2-isopentenyl)adenine + daphnoretin -> adenine + 3-methylbut-2-enal + ?; N6-(2-isopentenyl)adenine + FAD -> adenine + 3-methylbut-2-enal + FADH2; N6-(2-isopentenyl)adenine + o-coumaric acid -> adenine + 3-methylbut-2-enal + ?; N6-(2-isopentenyl)adenine + O2 -> adenine + 3-methylbut-2-enal + H2O2 (oxidative degradation of cytokinins, slow reaction, low substrate specificity); N6-(2-isopentenyl)adenine + plantacyanine -> adenine + 3-methylbut-2-enal + reduced plantacyanine (electron acceptor from spinach); N6-(2-isopentenyl)adenine + rosmarinic acid -> adenine + 3-methylbut-2-enal + ?; N6-(2-isopentenyl)adenine + scopoletin -> adenine + 3-methylbut-2-enal + ?; N6-(2-isopentenyl)adenine + spinach plantacyanine <=> adenine + 3-methylbut-2-enal + reduced spinach plantacyanine; N6-(2-isopentenyl)adenine + vitamin K1 -> adenine + 3-methylbut-2-enal + reduced vitamin K1; N6-(2-isopentenyl)adenine + vitamin K3 -> adenine + 3-methylbut-2-enal + reduced vitamin K3; N6-(2-isopentenyl)adenosine + FAD -> adenosine + 3-methylbut-2-enal + FADH2; zeatin + FAD -> ? + FADH2
Cofactors: FAD (covalently bound, redox potential analysis); enzyme shows a preference for quinones as electron acceptors
KM: kinetics, redox potential of electron acceptors
kcat: at pH above pH 6.5 polymerization of the quinone acceptors occur; 0.1 s-1 for O2 (below, pH 8.0, recombinant enzyme); 0.3 s-1 for caffeic acid (pH 6.5, recombinant enzyme); 0.3 s-1 for o-coumaric acid (pH 6.5, recombinant enzyme); 0.4 s-1 for rosmarinic acid (pH 6.5, recombinant enzyme); 0.6 s-1 for O2 (pH 6.5, recombinant enzyme); 0.8 s-1 for cytochrome c (pH 6.5, recombinant enzyme); 0.9 s-1 for spinach plantacyanine (pH 6.5, recombinant enzyme); 1 s-1 for daphnoretin (pH 6.5, recombinant enzyme); 1.4 s-1 for scopoletin (pH 6.5, recombinant enzyme); 2.3 s-1 for vitamin K1 (pH 6.5, recombinant enzyme); 85.4 s-1 for vitamin K3 (pH 6.5, recombinant enzyme); 123.1 s-1 for coenzyme Q1 (pH 6.5, recombinant enzyme); 129.8 s-1 for N6-(2-isopentenyl)adenosine (pH 6.5, recombinant enzyme, with cofactor 2,3-dimethoxy-5-methyl-1,4-benzoquinone); 143.6 s-1 for N6-(2-isopentenyl)adenine (pH 6.5, recombinant enzyme, with cofactor 2,3-dimethoxy-5-methyl-1,4-benzoquinone); 143.6 s-1 for 2,3-dimethoxy-5-methyl-1,4-benzoquinone (pH 6.5, recombinant enzyme); 169.6 s-1 for 1,4-Naphthoquinone (pH 6.5, recombinant enzyme); 178.4 s-1 for 2,6-dichlorophenolindophenol (pH 6.5, recombinant enzyme); 278 s-1 for 2,6-dichlorophenolindophenol (pH 8.0, recombinant enzyme)
pH optimum: substrate-dependent pH-profile, overview
Cloning: expression of ZmCKX1 in Pichia pastoris
Names used: CKX; cytokinin oxidase/dehydrogenase; enzyme belongs to the plant CKX family

Galuszka, P.; Frebortova, J.; Werner, T.; Yamada, M.; Strnad, M.; Schmulling, T.; Frebort, I. Cytokinin oxidase/dehydrogenase genes in barley and wheat: cloning and heterologous expression (2004), Eur. J. Biochem., 271, 3990-4002.
Organisms: Hordeum vulgare, Triticum aestivum
Protein: Q84U27, Q8H6F6, Q94KI4 (cv. Luxor, gene HvCKX7, genomic DNA, barley contains at least 7 different gene homologues, gene HvCKX7, genomic DNA; Q84U27: cv. Luxor, gene HvCKX3, barley contains at least 7 different gene homologues; Q8H6F6: cv. Luxor, gene HvCKX2, barley contains at least 7 different gene homologues; Q94KI4: cv. Luxor, gene HvCKX1, barley contains at least 7 different gene homologues) [Hordeum vulgare]; Q94KI5 (cv. Samantha, gene TaCKX1, wheat contains at least 8 different gene homologues) [Triticum aestivum]
Substrates and products: cytokinin + 2,3-dimethoxy-5-methyl-1,4-benzoquinone -> ? + reduced 2,3-dimethoxy-5-methyl-1,4-benzoquinone [Hordeum vulgare]; cytokinin riboside + 2,3-dimethoxy-5-methyl-1,4-benzoquinone -> ? + reduced 2,3-dimethoxy-5-methyl-1,4-benzoquinone [Hordeum vulgare]; isopentenyladenine + 2,6-dichlorophenolindophenol -> adenine + 3-methylbut-2-enal + reduced 2,6-dichlorophenolindophenol [Hordeum vulgare]; isopentenyladenine 9-glucoside + 2,6-dichlorophenolindophenol -> adenine 9-glucoside + 3-methylbut-2-enal + reduced 2,6-dichlorophenolindophenol [Hordeum vulgare]; isopentenyladenosine + 2,6-dichlorophenolindophenol -> adenosine + 3-methylbut-2-enal + reduced 2,6-dichlorophenolindophenol [Hordeum vulgare]; isopentenyladenosine monophosphate + 2,6-dichlorophenolindophenol -> adenosine monophosphate + 3-methylbut-2-enal + reduced 2,6-dichlorophenolindophenol [Hordeum vulgare]; tissue and isozyme-specific substrate specificity [Hordeum vulgare]; tissue and isozyme-specific substrate specificity, recombinant HvCKX2 prefers cytokinin ribosides as substrates [Hordeum vulgare]; trans-zeatin + 2,6-dichlorophenolindophenol -> ? + reduced 2,6-dichlorophenolindophenol (cis-zeatin is utilized only by some tissue-specific forms but not by HvCKX2) [Hordeum vulgare]; trans-zeatin O-glucoside + 2,6-dichlorophenolindophenol -> ? + reduced 2,6-dichlorophenolindophenol [Hordeum vulgare]; trans-zeatin riboside + 2,6-dichlorophenolindophenol -> ? + reduced 2,6-dichlorophenolindophenol [Hordeum vulgare]; trans-zeatin riboside O-glucoside + 2,6-dichlorophenolindophenol -> ? + reduced 2,6-dichlorophenolindophenol [Hordeum vulgare]; trans-zeatin ribotide + 2,6-dichlorophenolindophenol -> ? + reduced 2,6-dichlorophenolindophenol [Hordeum vulgare]; trans-zeatin-9-glucoside + 2,6-dichlorophenolindophenol -> ? + reduced 2,6-dichlorophenolindophenol [Hordeum vulgare]
Cofactors: FAD (binding motif) [Hordeum vulgare, Triticum aestivum]
Activators (+): isozymes TaCKX5a/b, TaCKX6a, and TaCKX2a expression are induced by pathogen infection, i.e. by Fusarium sp. or Puccinia sp. [Triticum aestivum]
Localisation: mitochondrion [Hordeum vulgare]; vacuole [Hordeum vulgare]
Source tissue: callus [Hordeum vulgare]; caryopsis [Hordeum vulgare]; kernel [Hordeum vulgare]; kernel (developing, TaCKX6a) [Triticum aestivum]; leaf (young) [Hordeum vulgare]; leaf (young and adult) [Hordeum vulgare]; leaf (Puccinia-infected: TaCKX2a) [Triticum aestivum]; tissue specific and developmental expression of barley isozymes, overview [Hordeum vulgare]; tissue specific expression of wheat isozymes [Triticum aestivum]; root (young, TaCKX7a) [Triticum aestivum]; seed (TaCKX1, TaCKX2b, developing, TaCKX6a/b) [Triticum aestivum]; seedling [Hordeum vulgare]; seedling (TaCKX1 in drought-stressed seedlings, TaCKX3) [Triticum aestivum]; spike (Fusarium-infected: TaCKX5a/b and TaCKX6a) [Triticum aestivum]; spikelet (at early flowering: TaCKX7b and TaCKX8, at late flowering: TaCKX4) [Triticum aestivum]
Post-translational modification: glycoprotein (enzyme amino acid sequence contains 5 potential glycosylation sites) [Hordeum vulgare]
Variants: overexpression of HvCKX3 in transgenic tobacco plants does not lead to increased enzyme activity or an altered phenotype [Hordeum vulgare]; transgenic tobacco plants overexpressing HvCKX2 show a very strong phenotype of cytokinin deficiency with shorter interndes, highly increased formation of roots, and a dwarf growth habit, and died without producing seeds [Hordeum vulgare]
Subunits: x * 58100, HvCKX3, amino acid sequence calculation [Hordeum vulgare]; x * 58800, HvCKX2, amino acid sequence calculation [Hordeum vulgare]
Molecular weight: 58100 Da (x * 58100, HvCKX3, amino acid sequence calculation) [Hordeum vulgare]; 58800 Da (x * 58800, HvCKX2, amino acid sequence calculation) [Hordeum vulgare]
pH optimum: 4.5 (native overall enzyme activity in grains and leaves shows 2 maxima at pH 4.5 and at pH 7.0-7.5) [Hordeum vulgare]; 4.5 (recombinant HvCKX2 expressed in tobacco, native overall enzyme activity in grains and leaves shows 2 maxima at pH 4.5 and at pH 7.0-7.5) [Hordeum vulgare]; 7-7.5 (native overall enzyme activity in grains and leaves shows 2 maxima at pH 4.5 and at pH 7.0-7.5) [Hordeum vulgare]
Temperature optimum: 37 °C (assay at) [Hordeum vulgare]
pI: 6 (sequence calculation) [Hordeum vulgare]; 7.1 (sequence calculation) [Hordeum vulgare]
Cloning: gene HvCKX1, DNA sequence determination and analysis [Hordeum vulgare]; gene HvCKX2, DNA and amino acid sequence determination and analysis, expression in Saccharomyces cerevisiae, transformation and overexpression in Arabidopsis thaliana and Nicotiana tabacum using the Agrobacterium tumefaciens strain GUS3101 system [Hordeum vulgare]; gene HvCKX3, DNA and amino acid sequence determination and analysis, expression in Saccharomyces cerevisiae, transformation and overexpression in Arabidopsis thaliana and Nicotiana tabacum using the Agrobacterium tumefaciens strain GUS3101 system [Hordeum vulgare]
Names used: CKX [Hordeum vulgare]; cytokinin oxidase/dehydrogenase [Hordeum vulgare, Triticum aestivum]

Malito, E.; Coda, A.; Bilyeu, K.D.; Fraaije, M.W.; Mattevi, A. Structures of Michaelis and product complexes of plant cytokinin dehydrogenase: implications for flavoenzyme catalysis (2004), J. Mol. Biol., 341, 1237-1249.
Organisms: Zea mays
Protein: CKX1 (Q9T0N8)
Reaction and mechanism: N6-dimethylallyladenine + acceptor + H2O = adenine + 3-methylbut-2-enal + reduced acceptor (reaction scheme and mechanism, the substrate displays a plug-into-socket binding mode that seals the catalytic site and precisely positions the carbon atom undergoing oxidation in close contact with the reactive locus of the flavin, bipartite architecture of the catalytic centre, which consists of a funnel-shaped region on the protein surface and an internal cavity lined by the flavin ring, the 3 active site regions are connected by a pore of about 4 A diameter)
Natural substrates and products: enzyme has a major role in control of cytokinin plant hormone levels; N6-isopentenyladenine + FAD + H2O => adenine + 3-methylbut-2-enal + FADH2 (oxidative degradation)
Substrates and products: the substrate binding site is located at amino acid residues 245-491; N6-benzyladenine + FAD + H2O => adenine + ? + FADH2 (substrate binding mechanism and structure, overview); N6-isopentenyladenine + FAD + H2O => adenine + 3-methylbut-2-enal + FADH2 (substrate binding mechanism and structure, overview); trans-zeatin + FAD + H2O => ? + FADH2 (substrate binding mechanism and structure, overview)
Cofactors: FAD (binding site structure comprising amino acid residues 40-244 and 492-534)
Crystal structure: purified free recombinant enzyme, or purified recombinant enzyme complexed with trans-zeatin, N6-isopentenyladenine, and N6-benzyladenine, sitting drop vapour diffusion method, 20°C, protein solution: 30 mg/ml protein, 20 mM HEPES-KOH, pH 7.5, mixed with equal volume of well solution containing 0.1 M sodium acetat, pH 4.6, 0.2 M ammonium sulfate, and 12% w/v PEG 5000 monomethylether, a few hours, soaking in ligand solution and/or cryoprotectant 30% glycerol before data collection, X-ray diffraction structure determination and analysis at 1.7-2.0 A resolution, single isomorphous replacement, Fourier methods
Cloning: expression in Pichia pastoris
Names used: CKX

Schmulling, T.; Werner, T.; Riefler, M.; Krupkova, E.; Bartrina y Manns, I. Structure and function of cytokinin oxidase/dehydrogenase genes of maize, rice, Arabidopsis and other species (2003), J. Plant Res., 116, 241-252.
Organisms: Arabidopsis thaliana, Dendrobium hybrid cultivar, Dictyostelium discoideum, no activity in Physcomitrella patens, no activity in Pichia pastoris, no activity in Prochlorococcus marinus, no activity in Raphanus sativus, no activity in Saccharomyces cerevisiae, no activity in Synechocystis sp., no activity in Synechocystis sp. PCC 6803, Hordeum vulgare, Nicotiana tabacum, Phaseolus sp., Nostoc sp., Oryza sativa, Rhodococcus fascians, Zea mays
Protein: CKX2 (Q9FUJ3) [Arabidopsis thaliana]; cko1 (Q9FE45) (gene DsCKX1 or DSCKX1) [Dendrobium hybrid cultivar]; Q8H6F6 (gene HvCKX2) [Hordeum vulgare]; 2 isozymes: 1 glycosylated, 1 non-glycosylated [Nicotiana tabacum, Phaseolus sp.]; i.e. Anabaena sp., PCC 7120, gene NsCKX1 [Nostoc sp.]; 5 distinct genes OsCKX1-OsCKX5 [Oryza sativa]; phytopathogen causing the witches broom disease, gene FasV of RfCKX1 [Rhodococcus fascians]; CKX1 (Q9T0N8) (gene ZmCKX1) [Zea mays]
Reaction and mechanism: N6-dimethylallyladenine + acceptor + H2O = adenine + 3-methylbut-2-enal + reduced acceptor (reaction might also be catalyzed by a different enzyme in Dictyostelium discoideum, since no related sequence has been found) [Dictyostelium discoideum]
Natural substrates and products: cis/trans-zeatin + FAD + H2O => adenine + ? + FADH2 (enzyme catalyzes the irreversible degradation of cytokinins) [Zea mays]; analysis of enzyme activity regulation [Dendrobium hybrid cultivar]; cytokinins stimulate pigment formation and nitrogen fixation [Nostoc sp.]; enzyme has a regulatory role in cytokinin metabolism and cytokinin-dependent processes [Dictyostelium discoideum]; enzyme has a regulatory role in cytokinin metabolism and cytokinin-dependent processes during infection, cytokinins are involved in pathogenesis [Rhodococcus fascians]; enzyme has a regulatory role in cytokinin metabolism and cytokinin-dependent processes, influences chloroplast development [Nicotiana tabacum, Oryza sativa, Phaseolus sp., Hordeum vulgare, Arabidopsis thaliana, Zea mays]; N6-dimethylallyladenine + FAD + H2O => adenine + 3-methylbut-2-enal + FADH2 [Nostoc sp., Dendrobium hybrid cultivar]; N6-dimethylallyladenine + FAD + H2O => adenine + 3-methylbut-2-enal + FADH2 (enzyme catalyzes the irreversible degradation of cytokinins) [Nicotiana tabacum, Dictyostelium discoideum, Oryza sativa, Phaseolus sp., Hordeum vulgare, Arabidopsis thaliana, Zea mays, Rhodococcus fascians]; trans-zeatin + FAD + H2O => adenine + ? + FADH2 (enzyme catalyzes the irreversible degradation of cytokinins) [Arabidopsis thaliana]; zeatin + FAD + H2O => adenine + ? + FADH2 [Nostoc sp., Dendrobium hybrid cultivar]; zeatin + FAD + H2O => adenine + ? + FADH2 (enzyme catalyzes the irreversible degradation of cytokinins) [Nicotiana tabacum, Dictyostelium discoideum, Oryza sativa, Phaseolus sp., Hordeum vulgare, Rhodococcus fascians]
Substrates and products: cis/trans-zeatin + FAD + H2O => adenine + ? + FADH2 [Zea mays]; cis/trans-zeatin riboside + FAD + H2O => adenine + ? + FADH2 [Zea mays]; the free bases and their ribosides are the preferred substrates [Arabidopsis thaliana]; N6-dimethylallyladenine + FAD + H2O => adenine + 3-methylbut-2-enal + FADH2 (i.e. isopentenyladenine) [Nicotiana tabacum, Dictyostelium discoideum, Oryza sativa, Nostoc sp., Phaseolus sp., Arabidopsis thaliana, Zea mays, Rhodococcus fascians]; N6-dimethylallyladenosine + FAD + H2O => adenosine + 3-methylbut-2-enal + FADH2 (i.e. isopentenyladenosine) [Zea mays]; trans-zeatin + FAD + H2O => adenine + ? + FADH2 [Arabidopsis thaliana]; zeatin + FAD + H2O => adenine + ? + FADH2 [Nicotiana tabacum, Dictyostelium discoideum, Oryza sativa, Phaseolus sp., Rhodococcus fascians]; zeatin riboside + 2,6-dichlorophenolindophenol -> ? + reduced 2,6-dichlorophenolindophenol [Zea mays]
Cofactors: FAD [Nicotiana tabacum, Oryza sativa, Nostoc sp., Phaseolus sp., Hordeum vulgare, Dendrobium hybrid cultivar, Arabidopsis thaliana, Rhodococcus fascians]; FAD (binding site comprising amino acid residues 69-105, covalent binding through a histidine residue) [Zea mays]
Activators (+): cytokinins induce enzyme activity, predominantly of the glycosylated isozyme [Nicotiana tabacum]; enzyme is induced by cytokinins [Dendrobium hybrid cultivar]
Inhibitors (-): diphenylurea (competitive) [Zea mays]; enzyme is strongly inhibited by flavin-protein oxidoreductase inhibitors [Zea mays]; N6-isopentenyl-N-methylaminopurine (structural analogue of isopentenyladenine) [Zea mays]
Ki: 0.0001-0.008 mM for diphenylurea (recombinant enyme) [Zea mays]; 0.012 mM for N6-isopentenyl-N-methylaminopurine (recombinant enyme) [Zea mays]
KM: 0.0015 mM for N6-dimethylallyladenine (pH 7.0) [Zea mays]; 0.006 mM for trans-zeatin (pH 9.0) [Arabidopsis thaliana]; 0.011 mM for trans-zeatin riboside (pH 7.0) [Zea mays]; 0.014 mM for trans-zeatin (pH 7.0) [Zea mays]; 0.015 mM for N6-dimethylallyladenine (pH 9.0) [Arabidopsis thaliana]; 0.04 mM for N6-dimethylallyladenine (pH 6.5) [Arabidopsis thaliana]; 0.046 mM for cis-zeatin (pH 7.0) [Zea mays]; 0.054 mM for N6-dimethylallyladenine (pH 7.0) [Zea mays]; 0.06 mM for trans-zeatin (pH 6.5) [Arabidopsis thaliana]
Localisation: extracellular (secretion pathway) [Dendrobium hybrid cultivar, Zea mays]; extracellular (secretion pathway, enzymes AtCKX2, and AtCKX3-AtCKX6) [Arabidopsis thaliana]; extracellular (secretion pathway, enzymes OsCKX1, and OsCKX3-OsCKX5) [Oryza sativa]; extracellular (secretion pathway, the glycosylated isozyme accumulates preferentially in the culture medium) [Nicotiana tabacum]; extracellular (secretory pathway) [Hordeum vulgare]; mitochondrion (enzyme OsCKX2) [Oryza sativa]; mitochondrion (enzymes AtCKX1 and AtCKX3) [Arabidopsis thaliana]
Source tissue: callus [Nicotiana tabacum]; kernel [Zea mays]
Post-translational modification: glycoprotein (2 isozymes: 1 glycosylated, 1 non-glycosylated) [Nicotiana tabacum, Phaseolus sp.]; glycoprotein (enzyme amino acid sequence contains 1 putative glycosylation site) [Nostoc sp.]; glycoprotein (enzyme amino acid sequence contains 2 putative glycosylation sites) [Dendrobium hybrid cultivar, Rhodococcus fascians]; glycoprotein (enzyme amino acid sequence contains 5 putative glycosylation sites) [Hordeum vulgare]; glycoprotein (enzyme amino acid sequence contains 5-8 putative glycosylation sites) [Zea mays]; glycoprotein (enzyme amino acid sequences encoded by the 5 distinct genes in rice contain 1-6 putative glycosylation sites) [Oryza sativa]; glycoprotein (enzyme amino acid sequences encoded by the 7 distinct genes in Arabidopsis contain 3 to 8 putative glycosylation sites, overview) [Arabidopsis thaliana]; no glycoprotein (2 isozymes: 1 glycosylated, 1 non-glycosylated) [Nicotiana tabacum, Phaseolus sp.]
Variants: phenotypic effects of enzyme overexpression in transgenic tobacco, overview [Nicotiana tabacum]; transgenic tobacco plants overexpressing ArCKX1, AtCKX5, or AtCKX6 shows increased enzyme activity and reduced cytokinin content phenotype, phenotypic effects of enzyme overexpression in transgenic Arabidopsis plants, overview [Arabidopsis thaliana]
Subunits: x * 47900, amino acid sequence calculation [Rhodococcus fascians]; x * 49800, amino acid sequence calculation [Nostoc sp.]; x * 57200, amino acid sequence calculation [Zea mays]; x * 58800, amino acid sequence calculation [Hordeum vulgare]; x * 59100, OsCKX1, amino acid sequence calculation, x * 56000, OsCKX2, amino acid sequence calculation, x * 58000, OsCKX3and OsCKX5, amino acid sequence calculation, x * 58400, OsCKX4, amino acid sequence calculation [Oryza sativa]; x * 60400, DsCKX1, amino acid sequence calculation [Dendrobium hybrid cultivar]; x * 64900, AtCKX1, amino acid sequence calculation, x * 57400, AtCKX2, amino acid sequence calculation, x * 59400, AtCKX3, amino acid sequence calculation, x * 58100, AtCKX4, amino acid sequence calculation, x * 59900, AtCKX5, amino acid sequence calculation, x * 56500, AtCKX6, amino acid sequence calculation, x * 57900, AtCKX7, amino acid sequence calculation [Arabidopsis thaliana]
Molecular weight: 47900 Da (x * 47900, amino acid sequence calculation) [Rhodococcus fascians]; 49800 Da (x * 49800, amino acid sequence calculation) [Nostoc sp.]; 56000 Da (x * 59100, OsCKX1, amino acid sequence calculation, x * 56000, OsCKX2, amino acid sequence calculation, x * 58000, OsCKX3and OsCKX5, amino acid sequence calculation, x * 58400, OsCKX4, amino acid sequence calculation) [Oryza sativa]; 56500 Da (x * 64900, AtCKX1, amino acid sequence calculation, x * 57400, AtCKX2, amino acid sequence calculation, x * 59400, AtCKX3, amino acid sequence calculation, x * 58100, AtCKX4, amino acid sequence calculation, x * 59900, AtCKX5, amino acid sequence calculation, x * 56500, AtCKX6, amino acid sequence calculation, x * 57900, AtCKX7, amino acid sequence calculation) [Arabidopsis thaliana]; 57200 Da (x * 57200, amino acid sequence calculation) [Zea mays]; 57400 Da (x * 64900, AtCKX1, amino acid sequence calculation, x * 57400, AtCKX2, amino acid sequence calculation, x * 59400, AtCKX3, amino acid sequence calculation, x * 58100, AtCKX4, amino acid sequence calculation, x * 59900, AtCKX5, amino acid sequence calculation, x * 56500, AtCKX6, amino acid sequence calculation, x * 57900, AtCKX7, amino acid sequence calculation) [Arabidopsis thaliana]; 57900 Da (x * 64900, AtCKX1, amino acid sequence calculation, x * 57400, AtCKX2, amino acid sequence calculation, x * 59400, AtCKX3, amino acid sequence calculation, x * 58100, AtCKX4, amino acid sequence calculation, x * 59900, AtCKX5, amino acid sequence calculation, x * 56500, AtCKX6, amino acid sequence calculation, x * 57900, AtCKX7, amino acid sequence calculation) [Arabidopsis thaliana]; 58000 Da (x * 59100, OsCKX1, amino acid sequence calculation, x * 56000, OsCKX2, amino acid sequence calculation, x * 58000, OsCKX3and OsCKX5, amino acid sequence calculation, x * 58400, OsCKX4, amino acid sequence calculation) [Oryza sativa]; 58100 Da (x * 64900, AtCKX1, amino acid sequence calculation, x * 57400, AtCKX2, amino acid sequence calculation, x * 59400, AtCKX3, amino acid sequence calculation, x * 58100, AtCKX4, amino acid sequence calculation, x * 59900, AtCKX5, amino acid sequence calculation, x * 56500, AtCKX6, amino acid sequence calculation, x * 57900, AtCKX7, amino acid sequence calculation) [Arabidopsis thaliana]; 58400 Da (x * 59100, OsCKX1, amino acid sequence calculation, x * 56000, OsCKX2, amino acid sequence calculation, x * 58000, OsCKX3and OsCKX5, amino acid sequence calculation, x * 58400, OsCKX4, amino acid sequence calculation) [Oryza sativa]; 58800 Da (x * 58800, amino acid sequence calculation) [Hordeum vulgare]; 59100 Da (x * 59100, OsCKX1, amino acid sequence calculation, x * 56000, OsCKX2, amino acid sequence calculation, x * 58000, OsCKX3and OsCKX5, amino acid sequence calculation, x * 58400, OsCKX4, amino acid sequence calculation) [Oryza sativa]; 59400 Da (x * 64900, AtCKX1, amino acid sequence calculation, x * 57400, AtCKX2, amino acid sequence calculation, x * 59400, AtCKX3, amino acid sequence calculation, x * 58100, AtCKX4, amino acid sequence calculation, x * 59900, AtCKX5, amino acid sequence calculation, x * 56500, AtCKX6, amino acid sequence calculation, x * 57900, AtCKX7, amino acid sequence calculation) [Arabidopsis thaliana]; 59900 Da (x * 64900, AtCKX1, amino acid sequence calculation, x * 57400, AtCKX2, amino acid sequence calculation, x * 59400, AtCKX3, amino acid sequence calculation, x * 58100, AtCKX4, amino acid sequence calculation, x * 59900, AtCKX5, amino acid sequence calculation, x * 56500, AtCKX6, amino acid sequence calculation, x * 57900, AtCKX7, amino acid sequence calculation) [Arabidopsis thaliana]; 60400 Da (x * 60400, DsCKX1, amino acid sequence calculation) [Dendrobium hybrid cultivar]; 64900 Da (x * 64900, AtCKX1, amino acid sequence calculation, x * 57400, AtCKX2, amino acid sequence calculation, x * 59400, AtCKX3, amino acid sequence calculation, x * 58100, AtCKX4, amino acid sequence calculation, x * 59900, AtCKX5, amino acid sequence calculation, x * 56500, AtCKX6, amino acid sequence calculation, x * 57900, AtCKX7, amino acid sequence calculation) [Arabidopsis thaliana]
pH optimum: the 2 isozymes show largely different different pH-optima [Phaseolus sp.]; the 2 isozymes show largely different pH-optima [Nicotiana tabacum]; 7 (assay at) [Zea mays]
Cloning: 5 distinct genes OsCKX1-OsCKX5, DNA and amino acid sequence determination and analysis, phylogenetic analysis [Oryza sativa]; 7 distinct genes, AtCKX1-AtCKX7, DNA and amino acid sequence determination and analysis, functional expression of AtCKX2 and AtCKX4 in Pichia pastoris, Physcomitrella patens, and Saccharomyces cerevisiae, the recombinant enzymes are located in protoplasts or are secreted to the medium, overview, phylogenetic analysis [Arabidopsis thaliana]; gene DsCKX1, DNA and amino acid sequence determination and analysis, analysis of expression, regulation, phylogenetic analysis [Dendrobium hybrid cultivar]; gene FasV of RfCKX1, expression as polycistronic mRNA, fas operon, DNA and amino acid sequence determination and analysis, phylogenetic analysis [Rhodococcus fascians]; gene HvCKX2, DNA and amino acid sequence determination and analysis, phylogenetic analysis [Hordeum vulgare]; gene NsCKX1, DNA and amino acid sequence determination and analysis, phylogenetic analysis [Nostoc sp.]; gene ZmCKX1, DNA and amino acid sequence determination and analysis, functional expression in Pichia pastoris, Physcomitrella patens, and Saccharomyces cerevisiae, phylogenetic analysis [Zea mays]